CMKLR2 (G protein-coupled receptor 1)
Signalling relations curated in SPIKE. Organism: Homo sapiens.

- Member of: Rhodopsin-gamma (family)